Pathway: L-homocysteine biosynthesis
Organism: Novosphingobium aromaticivorans (strain ATCC 700278 / DSM 12444 / CCUG 56034 / CIP 105152 / NBRC 16084 / F199)

Class: Amino-acid biosynthesis

Sub-pathway: L-homocysteine from S-adenosyl-L-homocysteine
Step 1 of 1: Adenosylhomocysteinase, gene ahcY (Saro_2003), UniProt Q2G6T1, EC 3.13.2.1
  S-adenosyl-L-homocysteine + H2O = L-homocysteine + adenosine [RHEA:21708]
  Cofactors: NAD(+)
  Location: Cytoplasm
  Evidence for the pathway: by sequence model
